# 11beta,17beta-Dihydroxy-9alpha-fluoro-17alpha-methyl-5beta-androstan-3-one
KEGG compound C15444

## Properties
- Formula: C20H31FO3
- Exact mass: 338.2257
- Mol weight: 338.4567

## Cross-references
- CAS: 53649-13-1
- PubChem: 17396441
- ChEBI: 79942
- NIKKAJI: J2.794.468J
